SynGO synapse annotation of Pfn2
GO-CAM causal activity model. Organism: Mus musculus.
Rationale: Figure 8: shRNA against Profilin-2 (PFN2) efficiently eliminated Profilin-2 from neurons without significantly affecting dendritic arborization or spine formation, the localization of EGFP-Syn at presynaptic boutons, or FM4-64 uptake. Figure 9: Using the high-K+/FM4-64 loading assay described above (pharmacological stimulus of actin clustering), we subsequently confirmed that presynaptic F-actin polymerization was impaired in neurons lacking Profilin-2. As anticipated, these neurons exhibited more diffuse EGFP-actin expression in unstimulated axons, as well as dramatically reduced stimulation-induced clustering of EGFP-actin.. Experimental description: M&M: "Mouse hippocampal cultures were similarly prepared from P0-P1 pups" Antibody: Profilin2 (mouse), Santa Cruz

Annotated activities:
1. activity of Pfn2 [RNAi, cell-based assay, confocal microscopy, pharmacological assay: PMID 21976510]
   part of: presynaptic actin cytoskeleton organization (occurs in hippocampal formation) [PMID 21976510]

Gene products: Pfn2